MNXR119558: D-ribose pyranase

Reaction: beta-D-allopyranose (MNXM1372027) = beta-D-allofuranose (MNXM5636)
Mass and charge balanced.
EC numbers: 5.4.99.62 (D-ribose pyranase)

The same reaction in each source database:
- MetaCyc RXN-15710: beta-D-allopyranose = beta-D-allofuranose
- Rhea 25609: beta-D-allofuranose = beta-D-allopyranose
- ModelSEED rxn46120: beta-D-allopyranose = beta-D-allofuranose
